OSTN signalling
Organism: Homo sapiens
Source: CellChatDB v2

Ligand -> receptor pairs (+ joins subunits):
OSTN -> NPR3 (secreted signaling; PMID 29326144)

Ligand-side genes: OSTN (Osteocrin)
Receptor genes: NPR3 (Atrial natriuretic peptide receptor 3)